Candidate Homo sapiens genes, from OCR of the figure and alias matching: SMO, BID, XIAP, BAX

Caption: Schematic illustration of the interaction of Hedgehog and TRAIL signaling in cholangiocarcinoma cells. Death signaling upon TRAIL binding to DR4 normally is dependent on mitochondrial dysfunction (induced by Bid/Bim as well as Bak/Bax activation) to induce cholangiocarcinoma cell death (Type II pathway), a pathway blocked by elevated Mcl-1 protein levels in cholangiocarcinoma cells. Alternately, following DR4 ligation, robust caspase 3 activation can induce Type I death signaling, a pathway inhibited by XIAP expression under normal conditions. Inhibition of SMO expression or activity sensitizes cells to TRAIL via increasing DR4 and decreasing XIAP levels, thereby switching cells from Type II to Type I death receptor signaling and promoting apoptosis.
Paper: Hedgehog Inhibition Promotes a Switch from Type II to Type I Cell Death Receptor Signaling in Cancer Cells. Satoshi Kurita, et al. PLoS One. 2011;6(3):e18330. PMC3069071, F7
Pathway figure: Hedgehog Inhibition Promotes a Switch from Type II to Type I Cell Death Receptor Signaling in Cancer Cells
